EC 1.1.1.30: 3-hydroxybutyrate dehydrogenase (BRENDA) (part 4 of 4)
Reaction: (R)-3-hydroxybutanoate + NAD+ = acetoacetate + NADH + H+

Protein in Paracoccus denitrificans ATCC 17741: studied in [Lu 2014]
Natural substrates and products in Paracoccus denitrificans ATCC 17741: (R)-3-hydroxybutanoate + NAD+ -> acetoacetate + NADH + H+ [Lu 2014]
Substrates and products in Paracoccus denitrificans ATCC 17741: 3-hydroxyvalerate + NAD+ -> 3-oxovalerate + NADH + H+ [Lu 2014]

Protein in Legionella pneumophila subsp. pneumophila DSM 7513: bdhA (Q5ZT49) (serogroup 6) [Scaturro 2015]
Natural substrates and products in Legionella pneumophila subsp. pneumophila DSM 7513: (R)-3-hydroxybutanoate + NAD+ -> acetoacetate + NADH + H+ [Scaturro 2015]

Protein in Psychrobacter arcticus DSM 17307: Psyc_1428 (Q4FRT2) [Machado 2020]

References:
[Lu 2014] Lu, J.; Takahashi, A.; Ueda, S. 3-Hydroxybutyrate oligomer hydrolase and 3-hydroxybutyrate dehydrogenase participate in intracellular polyhydroxybutyrate and polyhydroxyvalerate degradation in Paracoccus denitrificans (2014), Appl. Environ. Microbiol., 80, 986-993.
[Scaturro 2015] Scaturro, M.; Barello, C.; Giusti, M.D.; Fontana, S.; Pinci, F.; Giuffrida, M.G.; Ricci, M.L. Identification and characterization of genes, encoding the 3-hydroxybutyrate dehydrogenase and a putative lipase, in an avirulent spontaneous Legionella pneumophila serogroup 6 mutant (2015), APMIS, 123, 330-341.
[Machado 2020] Machado, T.F.G.; Purg, M.; McMahon, S.A.; Read, B.J.; Oehler, V.; Aqvist, J.; Gloster, T.M.; da Silva, R.G. Dissecting the mechanism of (R)-3-hydroxybutyrate dehydrogenase by kinetic isotope effects, protein crystallography, and computational chemistry (2020), ACS Catal., 10, 15019-15032 .